Pantothenate Kinase-Deficient Mouse Model Reveals a Gene Expression Program Associated with Brain Coenzyme A Reduction
A Pantothenate Kinase-Deficient Mouse Model Reveals a Gene Expression Program Associated with Brain Coenzyme A Reduction. Chitra Subramanian, et al. Biochim Biophys Acta Mol Basis Dis. ;1866(5):165663-165663. PMC7078592, F11

Pathway depicting the effect of reduced succinyl-CoA on heme and hemoglobin synthesis. Lower levels of succinyl CoA and heme were observed in the brains of the Pank1−/−Syn-Pank2−/− mice together with fewer transcripts for Alas, Hbb1 and Hbb2. A decrease in succinyl CoA, together with reduced expression of the aminolevulinic acid synthase encoded by the Alas gene leads to decreased amount of the metabolic intermediate, aminolevulinic acid, which, in turn, leads to decreased synthesis of heme. [Heme-Fe+2] is a positive regulator of transcription of Hbb1 and Hbb2 that yield the β subunits of hemoglobin. Depression of this pathway results in reduced active hemoglobin in the brain. The blue bold arrows indicate the observed results in the Pank1−/−Syn-Pank2−/− mice compared to the age-matched controls, the dashed arrow and the plus sign indicate positive regulation of [heme-Fe+2] on Hbb1 and Hbb2 expression.
